Curated chemical-gene interactions, Comparative Toxicogenomics Database
Organism: Cavia porcellus

The compound results in increased activity of protein:
- AHR (PMID 25654323)

Compound: 2,4,5,3',4',5'-hexachlorobiphenyl (MeSH C038372)
